MNXR179855: R_flavan_3_ol_NADP__oxidoreductase

Reaction: (-)-epicatechin (MNXM1371117) + NADP(+) (MNXM5) = IdB 1027 (MNXM1372543) + NADPH (MNXM738702)
Not balanced or not checked.

The same reaction in each source database:
- ModelSEED rxn31512 (R_flavan_3_ol_NADP__oxidoreductase; R_R06542_c; R_flavan_3_ol_NADP_oxidoreductase): NADPH + 3 H+ + IdB 1027 = NADP + (-)-Epicatechin
